SNX4 (SGD:S000003573)
GO-CAM causal activity model. Organism: Saccharomyces cerevisiae S288C.

Annotated activities:
- SNX4 acts in protein localization to endosome (input ATG27; starts from vacuolar membrane) [genetic interaction: PMID 29511122]
- SNX4 acts in early endosome to Golgi transport [physical interaction: PMID 12554655]
- SNX4 acts causally upstream of or within glycophagy (part of cellular response to nitrogen starvation) [mutant phenotype: PMID 38832010]
- SNX4 acts in protein targeting to vacuole [mutant phenotype: PMID 12554655]
- SNX4 acts in piecemeal microautophagy of the nucleus [mutant phenotype: PMID 18701704]
- SNX4 acts in endocytic recycling [mutant phenotype: PMID 32074001]
- SNX4 acts in cytoplasm to vacuole targeting by the Cvt pathway [mutant phenotype: PMID 12554655]
- SNX4 acts in autophagy of mitochondrion [mutant phenotype: PMID 19793921]
- SNX4 has phosphatidylinositol-3-phosphate binding [direct assay: PMID 11557775]
Other statements:
- SNX4 (located in cytosol) [high throughput direct assay: PMID 26928762]
- SNX4 (located in early endosome) [direct assay: PMID 17420293]
- SNX4 (located in phagophore assembly site) [direct assay: PMID 12048214]